N-acetyl-beta-D-glucosamine 6-phosphate (cpd33963) in ModelSEED biochemistry

formula C8H14NO9P, charge -2, mass 299.174; SMILES CC(=O)N[C@@H]1[C@@H](O)[C@H](O)[C@@H](COP(=O)([O-])[O-])O[C@H]1O; InChIKey BRGMHAYQAZFZDJ-FMDGEEDCSA-L

Synonyms: 2-acetamido-2-deoxy-6-O-phosphonato-beta-D-glucopyranose; 2-acetamido-2-deoxy-beta-D-glucopyranose 6-phosphate

MetaCyc CPD-16167; ChEBI 58826

Formed in:
- H+ [inside] + N-Acetyl-beta-D-glucosamine [outside] + PTSH-PHOSPHORYLATED [inside] <=> Protein-Histidines [inside] + N-acetyl-beta-D-glucosamine 6-phosphate [inside] (rxn45606)
- H2O + N-Acetyl-beta-muramate 6-phosphate <=> D-Lactate + N-acetyl-beta-D-glucosamine 6-phosphate (rxn49652)